Pathway figure: Signaling pathways involved in osteocyte mechanobiology
Paper: Molecular mechanosensors in osteocytes. Lei Qin, et al. Bone Res. 2020;8:23. PMC7280204, F8
Possible Homo sapiens genes, matched automatically to the figure's text: SOST, PTGER2, PTGER4, FRAT1, SRC, SMAD2, SMAD3, RHO, PGF, CTSK, MMP13

Caption: Signaling pathways involved in osteocyte mechanobiology. The Wnt/β-Catenin pathway mechanistically, the canonical Wnt/β-Catenin pathway is activated through the binding of Wnt ligands to a coreceptor complex consisting of Lrp5 or Lrp6 and FZD., This binding further activates the intercellular effector Dsh by FZD-mediated phosphorylation. Activated Dsh leads to the phosphorylation of Gsk-3β, which inhibits free β-Catenin in the cytosol by phosphorylating β-Catenin at multiple serine/threonine sites. Once Gsk-3β is phosphorylated by Dsh, it releases captured β-Catenin. As a result, free β-Catenin is translocated to nuclei, where it binds the coeffectors Tcf and Lef, inducing downstream gene transcription. Downstream effects of β-Catenin include the expression of Wnt target genes and secretory proteins (Opg, Osteopontin), and load-induced PGE2 secretion. Sclerostin antagonizes Wnt signaling through its competitive binding to Lrp5 and Lrp6 at their first two YWTD-EGF repeat domains. Mechanical stimulation can suppress Sost expression through both Peger2/4 and the MT pathway. In addition, the Tgfβ-Smad2/3 pathway can enhance sclerostin expression. As a result, during the osteocyte mechanotransduction process, the Wnt/β-Catenin pathway enhances osteoblastogenesis and bone formation; however, sclerostin negatively regulates the Wnt/β-Catenin pathway. Focal adhesion As the central proteins in the FA complex, Integrins, especially Integrin β subunits, are essential for bone development and osteocyte mechanotransduction. The “Integrin adhesome” is a network of 156 proteins in the FA complex. In the FA complex, Kindlin-2, Talin, and other structural proteins are directly linked to the cytoplasmic tail of the Integrin β subunit, which further connects with the Pinch, Paxillin, Vinculin, and Arp2/3 proteins., This Integrin adhesome complex links the ECM and F-actin cytoskeleton and enhances the activation of downstream pathways, such as the Erk, PI3K, Gsk3, and Rho pathways. Upon F-actin cytoskeleton polymerization, YAP/TAZ coordinate signals from Rho GTPase and tension of the actomyosin cytoskeleton, initiate downstream target gene expression, and finally enhance osteogenesis and bone remodeling and inhibit osteocyte apoptosis. Apoptosis/senescence osteocyte apoptosis, a form of programmed cell death, and senescence, a death-resistant cell fate program, are common features of aging bone tissue. Appropriate mechanical stimulation prevents osteocyte apoptosis, whereas aging, damage-inducing loading and disuse induce osteocyte apoptosis and senescence through several different pathways. In contrast, mechanical stimulation induces Src/Erk activation through Integrin and the cytoskeleton in osteocytes, inhibits apoptotic and senescence-related pathways and supports osteocyte survival.
